One subsystem of iCstr1116FB23 (BioModels MODEL2304270004), a genome-scale metabolic model of Corynebacterium striatum: 3 reactions and 3 genes.

1. Acetate kinase, EC 2.7.2.1, 2.7.2.15
   Acetate + ATP ⇌ Acetyl phosphate + ADP  (default)
   Genes: I6I73_09255
   Rhea 11352, 11353; KEGG R00315; MetaNetX MNXR95269

2. Phosphotransacetylase, EC 2.3.1.8
   Acetyl-CoA + Phosphate ⇌ Acetyl phosphate + CoA  (default)
   Genes: I6I73_09250
   Rhea 19521, 19522; KEGG R00230; MetaNetX MNXR103319

3. L-alanine dehydrogenase, EC 1.4.1.1
   L-Alanine + H2O + NAD+ → H+ + NADH + Ammonium + Pyruvate  (default)
   Genes: I6I73_10405
   Rhea 18405, 18406; KEGG R00396; MetaNetX MNXR95687

Subsystem: Taurine and hypotaurine metabolism